C1y-C2x:O2x-*:C1z+C2y-C1z+C2y; C2x-C1y:*-O7a:C2x+C2y-C2x+C2y; O2x-O1a:C1y-*:C8y-C8y
KEGG reaction class RC01956 (atom-type changes at the reaction centre, the different atoms and the matched atoms)

Substrate-product pairs:
* 7-O-Acetylsalutaridinol / Thebaine

Reactions:
* 7-O-Acetylsalutaridinol <=> Thebaine + Acetate (R04769)

Pathways:
* Isoquinoline alkaloid biosynthesis (rn00950)
* Metabolic pathways (rn01100)
* Biosynthesis of secondary metabolites (rn01110)

Orthologs:
* thebaine synthase [EC:4.2.99.24] (K01742)
